Left side:
- hydrogen cyanide: CHEBI:18407; formula CHN, charge 0; SMILES C#N
- 2 x H2O [water]: CHEBI:15377; formula H2O, charge 0; SMILES O
Right side:
- formate: CHEBI:15740; formula CHO2, charge -1; SMILES O=C[O-]
- NH4(+) [ammonium]: CHEBI:28938; formula H4N, charge 1; SMILES [NH4+]
Reaction SMILES (left to right): C#N.[H]O[H].[H]O[H]>>[H]C(=O)[O-].[H][N+]([H])([H])[H]
Status: approved, chemically balanced.

Enzymes curated in Swiss-Prot (1 proteins, 1 organisms):
- Bacillus safensis: cynD, Cyanide dihydratase (P0DXY3; physiological direction left-to-right; experimental; PMID:35762789, PMID:41709456)

Literature: PMID:35762789, PMID:41709456

These participants make up RHEA:86867: hydrogen cyanide + 2 H2O = formate + NH4(+)
Cross-references: KEGG R00152
Specific form of: a nitrile + 2 H2O = a carboxylate + NH4(+) (RHEA:21724)
